Organism: Homo sapiens
Source: HPA secretome, mainclass

Members (244):
A2ML1, AADACL2, ABHD15, ABI3BP, ADAMDEC1, ADAMTSL1, ADAMTSL2, ADAMTSL3, ADCYAP1, AGER, AGRP, AKR1B10, AMBN, AMELX, AMELY, AMTN, ANGPTL5, ANGPTL7, AOC1, APELA, APLN, ARSF, ARSI, ARSJ, ARSK, ART5, ARTN, BMP15, BMP3, BPIFA1, BPIFB1, BPIFC, BRINP2, BRINP3, C5orf46, CCN2, CDNF, CEACAM16, CEMIP, CGB7, CHRD, CHRDL1, CLEC11A, CLUL1, CPA4, CPXM1, CRIPTO, CRISP3, CRLF1, CST6
CTHRC1, CYTL1, DAND5, DCD, DEFB1, DEFB103B, DEFB123, DEFB124, DEFB131A, DEFB4A, DHRS7C, DIPK2A, DKK2, DKK3, DKK4, DMBT1, DMKN, DNASE1, DNASE1L2, DPP4, DSPP, EMID1, ENDOU, EPGN, EYS, FAM20A, FAM20C, FAM3C, FDCSP, FGF1, FGF10, FGF16, FGF18, FGF2, FGF20, FGF22, FGF4, FGF6, FGF7, FGF8, FGF9, FGFBP1, FRZB, FSTL3, FTCDNL1, GDF10, GDF7, GDNF, GHRH, GPR15LG
HHIP, HHIPL2, IBSP, IGFL1, IGFL2, IGFL3, IHH, IMPG1, ISM1, KLK10, KLK11, KLK12, KLK13, KLK14, KLK5, KLK6, KLK7, KLK8, KRTDAP, LCN1, LCN15, LCN2, LEFTY1, LEFTY2, LIF, LIPK, LIPM, LIPN, LRP8, LRRC17, LTF, LYG2, LYPD6, MAMDC2, MGAT4A, MSTN, MUC1, MUC16, MUC4, MUC5B, MUCL1, NAPSA, NBL1, NDNF, NECTIN1, NECTIN4, NELL1, NGF, NMU, NPB
NPVF, NRP1, NRP2, NTF3, NTF4, OBP2A, OBP2B, OC90, ODAPH, OGN, OLFM2, OLFM4, OMD, OPRPN, OPTC, OSTN, OTOA, OTOG, OTOL1, OTOR, OTOS, PAM, PCSK1, PCSK2, PEBP4, PENK, PGLYRP3, PGLYRP4, PI15, PIP, PLA1A, PLA2G10, PRG3, PRSS16, PRSS22, PSORS1C2, PSPN, PTHLH, QRFP, RBP3, RNASE7, RS1, RSPO2, RSPO4, RTBDN, S100A13, S100A7, SCGB1A1, SCGB1D1, SCGB1D2
SCGB2A1, SCGB3A2, SEMA3A, SEMA3B, SEMA3C, SEMA3D, SEMA3E, SERPINA12, SERPINE3, SFN, SFRP1, SFRP2, SFRP5, SFTA2, SFTA3, SFTPA1, SFTPA2, SFTPB, SFTPC, SFTPD, SLIT2, SLIT3, SLURP1, SLURP2, SPARCL1, SPINK5, SPINK9, SSC5D, STC1, STC2, TAFA3, TECTA, TECTB, TG, TNFRSF11B, TRH, TSPEAR, ULBP2, UMOD, VSTM2A, WFDC2, WFDC5, WFIKKN1, WFIKKN2

Category: Locally secreted